xanthine dehydrogenase
Class: enzyme
Family: Nucleoside synthesis and metabolism; Oxidoreductases
Genes: human XDH; mouse Xdh; rat Xdh

Ligands:
1. Approved drug: allopurinol (inhibitor, inhibition; pKi 5.2; human; PMID 8691450)
2. Approved drug: allopurinol (inhibitor, inhibition; pIC50 5.4; human; PMID 8691450)
3. Approved drug: febuxostat (inhibitor, inhibition; pIC50 7.5; bovine; PMID 23122864)
4. Approved drug: febuxostat (inhibitor, inhibition; pIC50 8.9; human; PMID 24508129)
5. Approved drug: febuxostat (inhibitor, inhibition; pKi 9.9; bovine; PMID 12421831)
6. WN1703 (inhibitor, inhibition; pIC50 8.2; bovine; PMID 28918097)
7. topiroxostat (inhibitor, inhibition)